Summary of engineered pathway to convert fatty acids to methyl ketones in E
Engineering of Bacterial Methyl Ketone Synthesis for Biofuels. Ee-Been Goh, et al. Appl Environ Microbiol. 2012 Jan;78(1):70-80. PMC3255637, F2

Summary of engineered pathway to convert fatty acids to methyl ketones in E. coli DH1. Green boxes indicate overexpressed genes, and red boxes indicate chromosomal deletions. The blue box indicates the putative substrate for FadM (producing free β-keto acids), and the purple box indicates the final methyl ketone product (putatively generated by spontaneous decarboxylation of β-keto acids). The ′TesA thioesterase used for fatty acid overproduction is not depicted in this figure.
